Regulon: RirA regulon
Organism: Sinorhizobium meliloti 1021
Source: RegPrecise 3
Regulator type: Transcription factor
Regulation mode: repressor
Size: 58 genes in 23 operons
Method: comparative genomics reconstruction; positions are relative to the first gene's start codon
Biological process: Iron homeostasis
Effector: Iron ion, (Fe2+)
Regulator family: Rrf2
Regulator locus tag: SMc00785
Regulog: RirA - Rhizobiales

Regulated operons:
Operon araX1
  Site: AATGAGAATACGAGTCAAC at -116 (score 4)
  araX1 (SMa1749): Siderophore uptake regulator, AraC family
Operon rhtX2-viuA
  Site: CCTGAATGCAATAGTCAAG at -64 (score 4.9)
  rhtX2 (SMc02889): ferrisiderophore permease, MFS family
  viuA (SMc02890): Ferrisiderophore TonB-dependent outer membrane receptor
Operon rhtA-vbsA
  Site: CATGACTTAAATAGTCTTG at -79 (score 5)
  rhtA (SMa2414): Rhizobactin receptor precursor RhtA
  vbsA (SMa2339): Vicibactin synthetase small component, acetyltransferase
Operon fepB-fepD-fepG-fepC-mxcB
  Site: CATGAAAGCTTCGCTCAAC at -209 (score 4.1)
  fepB (SMa1746): Ferrienterobactin ABC transporter (TC 3.A.1.14.3), periplasmic substrate binding protein FhuD
  fepD (SMa1745): Ferrienterobactin ABC transporter (TC 3.A.1.14.3), permease component FhuB
  fepG (SMa1742): Ferrienterobactin ABC transporter (TC 3.A.1.14.3), permease protein FhuG
  fepC (SMa1741): Ferrienterobactin ABC transporter (TC 3.A.1.14.3), ATP-binding protein FhuC
  mxcB (SMa1740): siderophore-interacting protein
Operon rhrA
  Site: CAAGACTATTTAAGTCATG at -108 (score 5)
  rhrA (SMa2412): transcriptional activator of rhizobactin biosynthesis and transport
Operon rhtX-rhbA-rhbB-rhbC-rhbD-rhbE-rhbF
  Sites: GATGACGGCAACACTCATG at -59 (score 4.6); GGAGATTTCTATGCTCATG at -10 (score 3.5)
  rhtX (SMa2337): rhizobactin siderophore transporter, MFS family
  rhbA (SMa2400): Siderophore biosynthesis diaminobutyrate--2-oxoglutarate aminotransferase (EC 2.6.1.76)
  rhbB (SMa2402): Siderophore biosynthesis L-2,4-diaminobutyrate decarboxylase
  rhbC (SMa2404): Siderophore synthetase superfamily, group A
  rhbD (SMa2406): Siderophore synthetase small component, acetyltransferase
  rhbE (SMa2408): Siderophore biosynthesis protein, monooxygenase
  rhbF (SMa2410): Siderophore synthetase superfamily, group C @ Siderophore synthetase component, ligase
Operon PF00501
  Site: CTTGACGATCAAAGTCAGC at -53 (score 4.4)
  PF00501 (SMc00592): Long-chain-fatty-acid--CoA ligase (EC 6.2.1.3)
Operon sufS2-sufB-sufC-sufD-sufS-PF01883-sufA
  Site: CTTGACTAAACCAGTCAGC at -165 (score 4.8)
  sufS2 (SMc00529): Cysteine desulfurase (EC 2.8.1.7)
  sufB (SMc00530): ABC transporter involved in Fe-S cluster assembly, permease protein
  sufC (SMc00531): ABC transporter involved in Fe-S cluster assembly, ATP-binding protein
  sufD (SMc00532): ABC transporter involved in Fe-S cluster assembly, permease protein
  sufS (SMc00533): Cysteine desulfurase (EC 2.8.1.7), SufS subfamily
  PF01883 (SMc00302): PaaD-like protein (DUF59) involved in Fe-S cluster assembly
  sufA (SMc00301): Iron binding protein SufA for iron-sulfur cluster assembly
Operon irp6A-irp6A-irp6B-irp6C
  Site: GTTGACCGGTAAAGTCATG at -59 (score 4.7)
  irp6A (SMb21432): iron ABC transporter, periplasmic protein
  irp6A (SMb21431): iron ABC transporter, periplasmic protein
  irp6B (SMb21430): iron ABC transporter, permease protein
  irp6C (SMb21429): iron ABC transporter, ATP-binding protein
Operon fecI-fecR
  Site: CATGATTATCTCAATCAAC at -170 (score 4.8)
  fecI (SMc04203): RNA polymerase, sigma-24 subunit, ECF subfamily
  fecR (SMc04204): Iron siderophore sensor kinase
Operon shmR
  Sites: ATTGACAATCACACTCATG at -141 (score 4.3); CTTGAGTTCGCCGCTCAAC at -54 (score 3.9)
  shmR (SMc02726): Outer membrane heme receptor, TonB-dependent
Operon exbB-exbD
  Site: CTTGATTATTGTACTCCAC at -181 (score 4.3)
  exbB (SMc02085): Ferric siderophore transport system, proton channel protein ExbB
  exbD (SMc02084): Ferric siderophore transport system, proton channel protein ExbD
Operon fhuA2-fhuF-PF01497
  Sites: CATGACTTAAAAAGTCATG at -93 (score 5.4); CATGAGTGATTAGCTCACC at -50 (score 3.9)
  fhuA2 (SMc01657): TonB-dependent siderophore receptor
  fhuF (SMc01658): Ferric reductase (1.6.99.14)
  PF01497 (SMc01659): Putative periplasmic substrate-binding transport protein, FepB-like
Operon hmuP-hmuS-hmuT-hmuU-hmuV
  Site: TATGAGTAATGAAGTCAAG at -133 (score 4.9)
  hmuP (SMc01747): Hemin ABC transporter, hemin uptake protein
  hmuS (SMc01513): Hemin transport system, degrading protein
  hmuT (SMc01512): Hemin ABC transporter, periplasmic protein
  hmuU (SMc01511): Hemin ABC transporter, permease protein
  hmuV (SMc01510): Hemin ABC transporter, ATPase protein
Operon fbpA
  Site: TATGATTGACTAAGTTAAG at -47 (score 4)
  fbpA (SMc00784): Ferric iron ABC transporter, periplasmic protein
Operon PF06904
  Sites: GTTGAGCGGCGAACTCAAG at -88 (score 3.9); CATGAGTGTGATTGTCAAT at -1 (score 4.3)
  PF06904 (SMc02727): extensin-like protein
Operon cycF-cycG
  Site: GATGAGTTCTATATTCATA at -182 (score 4.6)
  cycF (SMc00045): Cytochrome c-556
  cycG (SMc00086): diheme cytochrome c-553
Operon bfd-bfr
  Site: GTTGACGGCAAATGTCCTC at -68 (score 3.9)
  bfd (SMc03787): Bacterioferritin ferredoxin
  bfr (SMc03786): bacterioferritin (Cytochrome B-1) (Cytochrome B-557)
Operon rirA
  Site: CTTAACTTAGTCAATCATA at -171 (score 4)
  rirA (SMc00785): Iron-responsive transcriptional repressor, Rrf2 family
Operon fhuA1
  Sites: GTTGATCTAGACACTCATC at -85 (score 4.1); GTTGACAGTACCGGTCACG at -61 (score 4.1)
  fhuA1 (SMc01611): TonB-dependent siderophore receptor
Operon SMc01514-tonB-PF10087-SMc01517-PF03992
  Site: CTTGACTTCATTACTCATA at -115 (score 4.9)
  SMc01514: hypothetical protein
  tonB (SMc01515): Ferric siderophore transport system energy transducer
  PF10087 (SMc01516): hypothetical protein
  SMc01517: hypothetical protein
  PF03992 (SMc01518): Hypothetical monooxygenase
Operon hmuR
  Site: TATGACATCCGTTTTCAAG at -119 (score 4.3)
  hmuR (SMc04205): TonB-dependent iron siderophore receptor protein
Operon fhuA3
  Site: GTTGAGCGAAGCTTTCATG at -102 (score 4.1)
  fhuA3 (SMa1747): Ferric hydroxamate outer membrane receptor FhuA
